Carbon fixation in photosynthetic organisms and Glycolysis / Gluconeogenesis in Kluyveromyces lactis NRRL Y-1140
Subsystem of OptFlux repository model iOD907, a genome-scale metabolic model of Kluyveromyces lactis NRRL Y-1140. It holds 2 reactions and 4 genes.

1. R01512 C3 (ATP+3-Phospho-D-glycerate<=>ADP+3-Phospho-D-glyceroylphosphate), EC 2.7.2.3
   C00002 ATP + C00197 3-Phospho-D-glycerate <-> C00008 ADP + C00236_3-Phospho-D-glyceroyl phosphate_C3H8O10P2  (cytoplasmic)
   Genes: PGK1_KLLA0A11011g

2. R01061 C3 (D-Glyceraldehyde3-phosphate+Orthophosphate+NAD+<=>3-Phospho-D-glyceroylphosphate+NADH+H+), EC 1.2.1.12, 1.2.1.59
   C00118_D-Glyceraldehyde 3-phosphate_C3H7O6P + C00003 NAD+ + C00009 Orthophosphate <-> C00004 NADH + C00080 H+ + C00236_3-Phospho-D-glyceroyl phosphate_C3H8O10P2  (cytoplasmic)
   Genes: GAP1_TDH2_KLLA0F20988g or GAP2_KLLA0A11858g or GDP1_KLLA0F09141g

Genes: PGK1_KLLA0A11011g, GAP1_TDH2_KLLA0F20988g, GAP2_KLLA0A11858g, GDP1_KLLA0F09141g